Curated chemical-gene interactions, Comparative Toxicogenomics Database
Organism: Homo sapiens

Interactions in context:
- TUBA1B protein mutant form results in decreased susceptibility to the compound (PMID 15486199)

Compound: HTI-286 (MeSH C473896)
